potassium inwardly-rectifying channel subfamily J member 13
KEGG ortholog K05006
Symbol: KCNJ13, KIR7.1

[Pathways]
* Protein digestion and absorption (map04974)

[Diseases]
* Vitreoretinal degeneration (H00805)
* Leber congenital amaurosis (H00837)
* Snowflake vitreoretinal degeneration (H02077)

[Functional classification]
* KEGG Orthology (KO) > Brite Hierarchies > Protein families: signaling and cellular processes > Ion channels
* Ion channels > Voltage-gated cation channels > Potassium channel, inwardly-rectifying (Kir)

[Genes in model organisms]
* Homo sapiens (human): KCNJ13
* Mus musculus (house mouse): Kcnj13
* Rattus norvegicus (rat): Kcnj13
* Danio rerio (zebrafish): kcnj13

[Cross-references]
* GO: 0005242
* TC: 1.A.2.1.8

[References]
* Krapivinsky G et al. A novel inward rectifier K+ channel with unique pore properties. Neuron 20:995-1005 (1998) PMID:9620703
